Pathway figure: A Combined In Vitro/In Silico Approach to Identifying Off-Target Receptor Toxicity.
Paper: A Combined In Vitro/In Silico Approach to Identifying Off-Target Receptor Toxicity. Joseph Leedale, et al. iScience. 2018 Jun 29;4:84-96. PMC6147237, F1
Possible Homo sapiens genes, matched automatically to the figure's text: GRK2, GSK3B, ATF2, BTK

Caption: Schematic Representation for the Petri Net of the Histamine H1 Receptor Signaling Pathway Using mEPN NotationThe Petri net describes the key relationships between components of the signaling pathway system culminating in the regulation of downstream transcription factor expression stimulated by the binding of a ligand to the histamine H1 receptor.
